Data on one enzyme class from the literature (BRENDA)

Khandekar, S.S.; Eirich, L.D. Purification and characterization of an anabolic fumarate reductase from Methanobacterium thermoautotrophicum (1989), Appl. Environ. Microbiol., 55, 856-861.
Organisms: Methanothermobacter thermautotrophicus, Methanothermobacter thermautotrophicus DELTAH
Natural substrates and products: fumarate + CoM + CoB -> succinate + CoM-S-S-CoB [Methanothermobacter thermautotrophicus, Methanothermobacter thermautotrophicus DELTAH]
Substrates and products: fumarate + CoM + CoB -> succinate + CoM-S-S-CoB (the enzyme cannot use reduced flavins, reduced coenzyme F420, or NAD(P)H as an electron donor) [Methanothermobacter thermautotrophicus, Methanothermobacter thermautotrophicus DELTAH]
Cofactors: absence of flavins as a cofactor. The spectral data, suggests the presence of an unknown cofactor tightly bound to the enzyme [Methanothermobacter thermautotrophicus]
Inhibitors (-): CuCl2 (5 mM, about 80% loss of activity) [Methanothermobacter thermautotrophicus]; iodoacetamide (1 mM, about 80% loss of activity after 20 min) [Methanothermobacter thermautotrophicus]
KM: 0.2 mM for fumarate (pH 7.0, 75°C) [Methanothermobacter thermautotrophicus]
Localisation: cytosol [Methanothermobacter thermautotrophicus]
Subunits: x * 20000, SDS-PAGE [Methanothermobacter thermautotrophicus]
Molecular weight: 20000 Da (x * 20000, SDS-PAGE) [Methanothermobacter thermautotrophicus]; 78000 Da (gel filtration) [Methanothermobacter thermautotrophicus]
pH optimum: 7 [Methanothermobacter thermautotrophicus]
Temperature optimum: 75 °C [Methanothermobacter thermautotrophicus]
Temperature range: 40-80 °C (40°C: about 40% of maximal activity, 80°C: about 50% of maximal activity) [Methanothermobacter thermautotrophicus]
Thermal stability: 70 °C (no detectable loss in the activity is observed when the enzyme (0.03 mg of protein per ml) is incubated anaerobically at 70°C in sodium phosphate buffer (pH 7.0) containing 1 mM dithiothreitol and 15 mM 2-mercaptoethanol for 8 h) [Methanothermobacter thermautotrophicus]
Oxidation stability: very oxygen sensitive [Methanothermobacter thermautotrophicus]

Enzyme: EC 1.3.4.1: fumarate reductase (CoM/CoB).
Synonyms: Tfr, thiol:fumarate reductase
Khandekar 1989, Names used: Tfr [Methanothermobacter thermautotrophicus]; thiol:fumarate reductase [Methanothermobacter thermautotrophicus]